# C1b-C1c:*-O2b:C1b+C4a-C1b+C1b; C4a-C1b:O4a+*-*+N1a:C1b-C1c
KEGG reaction class RC03099 (atom-type changes at the reaction centre, the different atoms and the matched atoms)

Substrate-product pairs:
* 5-Phosphooxy-L-lysine / L-2-Aminoadipate 6-semialdehyde

Reactions:
* 5-Phosphooxy-L-lysine + H2O <=> L-2-Aminoadipate 6-semialdehyde + Ammonia + Orthophosphate (R10270)

Pathways:
* Lysine degradation (rn00310)
* Metabolic pathways (rn01100)

Orthologs:
* 5-phosphonooxy-L-lysine phospho-lyase [EC:4.2.3.134] (K18202)
